LINC02416 (Homo sapiens): relations recorded in Comparative Toxicogenomics Database

LINC02416 is affected by S-(1,2-dichlorovinyl)-L-cysteine [PMID 35811015]; lipopolysaccharide [PMID 35811015].